Organism: Bordetella pertussis (strain Tohama I / ATCC BAA-589 / NCTC 13251)

Member: 2-dehydro-3-deoxyphosphooctonate aldolase, gene kdsA (BP2388), UniProt Q7VW77, EC 2.5.1.55
  D-arabinose 5-phosphate + phosphoenolpyruvate + H2O = 3-deoxy-alpha-D-manno-2-octulosonate-8-phosphate + phosphate [RHEA:14053]
  Location: Cytoplasm
  Evidence for the pathway: by sequence model
Member: 3-deoxy-manno-octulosonate cytidylyltransferase, gene kdsB (BP2768), UniProt Q7VVB0, EC 2.7.7.38
  3-deoxy-alpha-D-manno-oct-2-ulosonate + CTP = CMP-3-deoxy-beta-D-manno-octulosonate + diphosphate [RHEA:23448]
  Location: Cytoplasm
  Function: Activates KDO (a required 8-carbon sugar) for incorporation into bacterial lipopolysaccharide in Gram-negative bacteria.
  Evidence for the pathway: by sequence model

Pathway: lipopolysaccharide biosynthesis (bacterial outer membrane biogenesis) in Bordetella pertussis (strain Tohama I / ATCC BAA-589 / NCTC 13251).
